Scheme showing all the different hypotheses of the OTA biosynthesis pathway according to the literature data available so far (, )
New Insight into the Ochratoxin A Biosynthetic Pathway through Deletion of a Nonribosomal Peptide Synthetase Gene in Aspergillus carbonarius. Antonia Gallo, et al. Appl Environ Microbiol. 2012 Dec;78(23):8208-8218. PMC3497364, F1

Scheme showing all the different hypotheses of the OTA biosynthesis pathway according to the literature data available so far (, ). *, hypothetical intermediary compounds.
